Participants:
- 1-(9Z-octadecenoyl)-2-hexadecanoyl-sn-glycero-3-phosphocholine [1-oleoyl-2-palmitoyl-sn-glycero-3-phosphocholine]: CHEBI:74667; formula C42H82NO8P, charge 0; SMILES CCCCCCCC/C=C\CCCCCCCC(=O)OC[C@H](COP(=O)([O-])OCC[N+](C)(C)C)OC(=O)CCCCCCCCCCCCCCC
- H2O [water]: CHEBI:15377; formula H2O, charge 0; SMILES O
- 1-(9Z-octadecenoyl)-sn-glycero-3-phosphocholine [1-O-oleoyl-sn-glycero-3-phosphocholine]: CHEBI:28610; formula C26H52NO7P, charge 0; SMILES CCCCCCCC/C=C\CCCCCCCC(=O)OC[C@@H](O)COP(=O)([O-])OCC[N+](C)(C)C
- hexadecanoate: CHEBI:7896; formula C16H31O2, charge -1; SMILES CCCCCCCCCCCCCCCC(=O)[O-]
- H(+) [hydron]: CHEBI:15378; formula H, charge 1; SMILES [H+]
Reaction SMILES (left to right): CCCCCCCC/C=C\CCCCCCCC(=O)OC[C@H](COP(=O)([O-])OCC[N+](C)(C)C)OC(=O)CCCCCCCCCCCCCCC.[H]O[H]>>CCCCCCCC/C=C\CCCCCCCC(=O)OC[C@@H](O)COP(=O)([O-])OCC[N+](C)(C)C.CCCCCCCCCCCCCCCC(=O)[O-].[H+]
Status: approved, chemically balanced.

Literature: PMID:16837646

These participants make up RHEA:38847: 1-(9Z-octadecenoyl)-2-hexadecanoyl-sn-glycero-3-phosphocholine + H2O = 1-(9Z-octadecenoyl)-sn-glycero-3-phosphocholine + hexadecanoate + H(+)
Gene Ontology function: GO:0004623 A2-type glycerophospholipase activity
Specific form of: a 1,2-diacyl-sn-glycero-3-phosphocholine + H2O = a 1-acyl-sn-glycero-3-phosphocholine + a fatty acid + H(+) (RHEA:15801)
